Pathway: Drug metabolism - cytochrome P450 - Homo sapiens (human)
KEGG pathway hsa00982
Organism: Homo sapiens (human) (Eukaryotes > Animals > Mammals > Primates)
Class: Metabolism > Xenobiotics biodegradation and metabolism

## Reactions
- Codeine (USP) => Morphine (BAN). Morphine + [Oxidized NADPH---hemoprotein reductase] + Formaldehyde + H2O <=> Codeine + [Reduced NADPH---hemoprotein reductase] + Oxygen (R03697, EC 1.14.14.1). Catalysed by cytochrome P450 family 2 subfamily D6: 107987478, CYP2D6 (107987479), CYP2D7 (1564), CYP2D6 (1565).
- Morphine (BAN) => Morphine-3-glucuronide. Morphine + UDP-glucuronate <=> Morphine-3-glucuronide + UDP (R08262, EC 2.4.1.17). Catalysed by glucuronosyltransferase: UGT2B11 (10720), UGT2A1 (10941), UGT2B28 (54490), UGT1A10 (54575), UGT1A8 (54576), UGT1A7 (54577), UGT1A6 (54578), UGT1A5 (54579), UGT1A9 (54600), UGT1A4 (54657), UGT1A1 (54658), UGT1A3 (54659), UGT2A2 (574537), UGT2B4 (7363), UGT2B7 (7364), UGT2B10 (7365), UGT2B15 (7366), UGT2B17 (7367), UGT2A3 (79799).
- Morphine (BAN) => Morphine-6-glucuronide. Morphine + UDP-glucuronate <=> Morphine-6-glucuronide + UDP (R08263, EC 2.4.1.17). Catalysed by glucuronosyltransferase: UGT2B11, UGT2A1, UGT2B28, UGT1A10, UGT1A8, UGT1A7, UGT1A6, UGT1A5, UGT1A9, UGT1A4, UGT1A1, UGT1A3, UGT2A2, UGT2B4, UGT2B7, UGT2B10, UGT2B15, UGT2B17, UGT2A3.
- Codeine (USP) => Codeine-6-glucuronide. UDP-glucuronate + Codeine <=> UDP + Codeine-6-glucuronide (R08261, EC 2.4.1.17). Catalysed by glucuronosyltransferase: UGT2B11, UGT2A1, UGT2B28, UGT1A10, UGT1A8, UGT1A7, UGT1A6, UGT1A5, UGT1A9, UGT1A4, UGT1A1, UGT1A3, UGT2A2, UGT2B4, UGT2B7, UGT2B10, UGT2B15, UGT2B17, UGT2A3.
- Codeine (USP) => Norcodeine. Codeine + [Reduced NADPH---hemoprotein reductase] + Oxygen <=> Norcodeine + Formaldehyde + [Oxidized NADPH---hemoprotein reductase] + H2O (R08264, EC 1.14.14.-). Catalysed by cytochrome P450 family 3 subfamily A4: CYP3A4 (1576).
- Tamoxifen (INN) => Tamoxifen N-oxide. Tamoxifen + Oxygen + NADPH + H+ <=> Tamoxifen N-oxide + NADP+ + H2O (R08266, EC 1.14.13.8). Catalysed by dimethylaniline monooxygenase (N-oxide forming) / hypotaurine monooxygenase: FMO1 (2326), FMO2 (2327), FMO3 (2328), FMO4 (2329), FMO5 (2330).
- Tamoxifen (INN) => Hydroxytamoxifen. Tamoxifen + NADPH + Oxygen + H+ <=> Hydroxytamoxifen + NADP+ + H2O (R08267, EC 1.14.14.1, 1.14.14.-). Catalysed by cytochrome P450 family 2 subfamily D6: 107987478, CYP2D6, CYP2D7; cytochrome P450 family 2 subfamily C9: CYP2C9 (1559).
- Hydroxytamoxifen <=> Endoxifen (R08269, EC 1.14.14.-). Catalysed by cytochrome P450 family 3 subfamily A4: CYP3A4.
- Tamoxifen (INN) => N-Desmethyltamoxifen. Tamoxifen <=> N-Desmethyltamoxifen (R08268, EC 1.14.14.-). Catalysed by cytochrome P450 family 3 subfamily A4: CYP3A4.
- N-Desmethyltamoxifen => Endoxifen. N-Desmethyltamoxifen + NADPH + Oxygen + H+ <=> Endoxifen + NADP+ + H2O (R08270, EC 1.14.14.1). Catalysed by cytochrome P450 family 2 subfamily D6: 107987478, CYP2D6, CYP2D7.
- N-Desmethyltamoxifen <=> N,N-Didesmethyltamoxifen (R08272, EC 1.14.14.-). Catalysed by cytochrome P450 family 3 subfamily A4: CYP3A4.
- N-Desmethyltamoxifen => alpha-Hydroxy-N-desmethyltamoxifen. N-Desmethyltamoxifen + NADPH + H+ + Oxygen <=> alpha-Hydroxy-N-desmethyltamoxifen + H2O + NADP+ (R08274, EC 1.14.14.-). Catalysed by cytochrome P450 family 3 subfamily A4: CYP3A4.
- Tamoxifen (INN) => alpha-Hydroxytamoxifen. Tamoxifen + NADPH + Oxygen + H+ <=> alpha-Hydroxytamoxifen + NADP+ + H2O (R08271, EC 1.14.14.-). Catalysed by cytochrome P450 family 3 subfamily A4: CYP3A4.
- Cyclophosphamide (INN) => 4-Hydroxycyclophosphamide. Cyclophosphamide + NADPH + H+ + Oxygen <=> 4-Hydroxycyclophosphamide + NADP+ + H2O (R08275, EC 1.14.14.-). Catalysed by cytochrome P450 family 3 subfamily A4: CYP3A4; cytochrome P450 family 2 subfamily B6: CYP2B6 (1555); cytochrome P450 family 2 subfamily C9: CYP2C9; cytochrome P450 family 2 subfamily C19: CYP2C19 (1557).
- 4-Hydroxycyclophosphamide <=> 4-Ketocyclophosphamide (R08277, EC 1.14.14.-). Catalysed by cytochrome P450 family 3 subfamily A4: CYP3A4.
- Aldophosphamide => 4-Glutathionyl cyclophosphamide. Aldophosphamide + Glutathione <=> 4-Glutathionyl cyclophosphamide + H2O (R08280, EC 2.5.1.18). Catalysed by glutathione S-transferase: GSTO2 (119391), GSTA5 (221357), GSTT4 (25774), GSTA1 (2938), GSTA2 (2939), GSTA3 (2940), GSTA4 (2941), GSTM1 (2944), GSTM2 (2946), GSTM3 (2947), GSTM4 (2948), GSTM5 (2949), GSTP1 (2950), GSTT1 (2952), GSTT2 (2953), MGST1 (4257), MGST2 (4258), MGST3 (4259), GSTT2B (653689), GSTO1 (9446); prostaglandin-H2 D-isomerase / glutathione transferase: HPGDS (27306); glutathione S-transferase kappa 1: GSTK1 (373156).
- Aldophosphamide => Alcophosphamide. Aldophosphamide + NADH + H+ <=> Alcophosphamide + NAD+ (R08281, EC 1.1.1.1). Catalysed by S-(hydroxymethyl)glutathione dehydrogenase / alcohol dehydrogenase: ADH5 (128); alcohol dehydrogenase 1/7: ADH1A (124), ADH1B (125), ADH1C (126), ADH7 (131); alcohol dehydrogenase 6: ADH6 (130); alcohol dehydrogenase 4: ADH4 (127).
- Aldophosphamide => Carboxyphosphamide. Aldophosphamide + NAD+ + H2O <=> Carboxyphosphamide + NADH + H+ (R08282, EC 1.2.1.5). Catalysed by aldehyde dehydrogenase (NAD(P)+): ALDH3A1 (218), ALDH3B1 (221), ALDH3B2 (222).
- Aldophosphamide => Carboxyphosphamide. Aldophosphamide + NADP+ + H2O <=> Carboxyphosphamide + NADPH + H+ (R08283, EC 1.2.1.5). Catalysed by aldehyde dehydrogenase (NAD(P)+): ALDH3A1, ALDH3B1, ALDH3B2.
- Cyclophosphamide (INN) => Chloroacetaldehyde + Dechloroethylcyclophosphamide. Cyclophosphamide <=> Dechloroethylcyclophosphamide + Chloroacetaldehyde (R08276, EC 1.14.14.-). Catalysed by cytochrome P450 family 3 subfamily A4: CYP3A4.
- Ifosfamide (JAN/USP/INN) => 4-Hydroxyifosfamide. Ifosfamide + NADPH + H+ + Oxygen <=> 4-Hydroxyifosfamide + NADP+ + H2O (R08285, EC 1.14.14.-). Catalysed by cytochrome P450 family 3 subfamily A4: CYP3A4; cytochrome P450 family 2 subfamily B6: CYP2B6; cytochrome P450 family 2 subfamily C9: CYP2C9; cytochrome P450 family 2 subfamily C19: CYP2C19.
- Ifosfamide <=> Dechloroethylcyclophosphamide + Chloroacetaldehyde (R08286, EC 1.14.14.1, 1.14.14.-). Catalysed by cytochrome P450 family 3 subfamily A4: CYP3A4; cytochrome P450 family 3 subfamily A5: CYP3A5 (1577); cytochrome P450 family 2 subfamily B6: CYP2B6.
- Ifosfamide <=> 2-Dechloroethylifosfamide + Chloroacetaldehyde (R08287, EC 1.14.14.1, 1.14.14.-). Catalysed by cytochrome P450 family 3 subfamily A4: CYP3A4; cytochrome P450 family 3 subfamily A5: CYP3A5; cytochrome P450 family 2 subfamily B6: CYP2B6.
- Lidocaine (JP19/USP/INN) => Monoethylglycinexylidide. Lidocaine <=> Monoethylglycinexylidide (R08293, EC 1.14.14.1, 1.14.14.-). Catalysed by cytochrome P450 family 1 subfamily A2: CYP1A2 (1544); cytochrome P450 family 3 subfamily A4: CYP3A4.
- Lidocaine (JP19/USP/INN) => 3-Hydroxylidocaine. Lidocaine + NADPH + Oxygen + H+ <=> 3-Hydroxylidocaine + NADP+ + H2O (R08294, EC 1.14.14.1, 1.14.14.-). Catalysed by cytochrome P450 family 1 subfamily A2: CYP1A2; cytochrome P450 family 3 subfamily A4: CYP3A4.
- Felbamate (USPINN) => p-Hydroxyfelbamate. Felbamate + NADPH + H+ + Oxygen <=> p-Hydroxyfelbamate + NADP+ + H2O (R08303, EC 1.14.14.-). Catalysed by cytochrome P450 family 2 subfamily E1: CYP2E1 (1571); cytochrome P450 family 3 subfamily A4: CYP3A4.
- Felbamate (USPINN) => 2-Hydroxyfelbamate. Felbamate + NADPH + H+ + Oxygen <=> 2-Hydroxyfelbamate + NADP+ + H2O (R08304, EC 1.14.14.-). Catalysed by cytochrome P450 family 2 subfamily E1: CYP2E1; cytochrome P450 family 3 subfamily A4: CYP3A4.
- 2-Phenyl-1,3-propanediol monocarbamate => 3-Carbamoyl-2-phenylpropionaldehyde. 2-Phenyl-1,3-propanediol monocarbamate + NAD+ <=> 3-Carbamoyl-2-phenylpropionaldehyde + NADH + H+ (R08306, EC 1.1.1.1). Catalysed by S-(hydroxymethyl)glutathione dehydrogenase / alcohol dehydrogenase: ADH5; alcohol dehydrogenase 1/7: ADH1A, ADH1B, ADH1C, ADH7; alcohol dehydrogenase 6: ADH6; alcohol dehydrogenase 4: ADH4.
- 3-Carbamoyl-2-phenylpropionaldehyde => 3-Carbamoyl-2-phenylpropionic acid. 3-Carbamoyl-2-phenylpropionaldehyde + NAD+ + H2O <=> 3-Carbamoyl-2-phenylpropionic acid + NADH + H+ (R08307, EC 1.2.1.5). Catalysed by aldehyde dehydrogenase (NAD(P)+): ALDH3A1, ALDH3B1, ALDH3B2.
- 4-Hydroxy-5-phenyltetrahydro-1,3-oxazin-2-one => 5-Phenyl-1,3-oxazinane-2,4-dione. 4-Hydroxy-5-phenyltetrahydro-1,3-oxazin-2-one + NAD+ <=> 5-Phenyl-1,3-oxazinane-2,4-dione + NADH + H+ (R08310, EC 1.1.1.1). Catalysed by S-(hydroxymethyl)glutathione dehydrogenase / alcohol dehydrogenase: ADH5; alcohol dehydrogenase 1/7: ADH1A, ADH1B, ADH1C, ADH7; alcohol dehydrogenase 6: ADH6; alcohol dehydrogenase 4: ADH4.
- Carbamazepine (JP19/USP/INN) => Carbamazepine-10,11-epoxide. Carbamazepine + NADPH + H+ + Oxygen <=> Carbamazepine-10,11-epoxide + NADP+ + H2O (R08312, EC 1.14.14.1, 1.14.14.-). Catalysed by cytochrome P450 family 3 subfamily A4: CYP3A4; cytochrome P450 family 2 subfamily C8: CYP2C8 (1558).
- Carbamazepine (JP19/USP/INN) => 3-Hydroxycarbamazepine. Carbamazepine + NADPH + H+ + Oxygen <=> 3-Hydroxycarbamazepine + NADP+ + H2O (R08313, EC 1.14.14.-). Catalysed by cytochrome P450 family 3 subfamily A4: CYP3A4; cytochrome P450 family 2 subfamily B6: CYP2B6.
- 2-Hydroxycarbamazepine <=> 2-Hydroxyiminostilbene (R08318, EC 1.14.14.-). Catalysed by cytochrome P450 family 3 subfamily A4: CYP3A4.
- Valproic acid <=> 2-n-Propyl-4-pentenoic acid (R08324, EC 1.14.14.-). Catalysed by cytochrome P450 family 2 subfamily A6: CYP2A6 (1548), CYP2A7 (1549); cytochrome P450 family 2 subfamily B6: CYP2B6; cytochrome P450 family 2 subfamily C9: CYP2C9.
- Valproic acid => 4-Hydroxyvalproic acid. Valproic acid + NADPH + H+ + Oxygen <=> 4-Hydroxyvalproic acid + NADP+ + H2O (R08325, EC 1.14.14.-). Catalysed by cytochrome P450 family 2 subfamily A6: CYP2A6, CYP2A7; cytochrome P450 family 2 subfamily B6: CYP2B6; cytochrome P450 family 2 subfamily C9: CYP2C9.
- Valproic acid => 5-Hydroxyvalproic acid. Valproic acid + NADPH + H+ + Oxygen <=> 5-Hydroxyvalproic acid + NADP+ + H2O (R08326, EC 1.14.14.-). Catalysed by cytochrome P450 family 2 subfamily A6: CYP2A6, CYP2A7; cytochrome P450 family 2 subfamily B6: CYP2B6; cytochrome P450 family 2 subfamily C9: CYP2C9.
- Valproic acid (USP) => 3-Hydroxyvalproic acid. Valproic acid + NADPH + H+ + Oxygen <=> 3-Hydroxyvalproic acid + NADP+ + H2O (R08327, EC 1.14.14.-). Catalysed by cytochrome P450 family 2 subfamily A6: CYP2A6, CYP2A7.
- Methadone (BAN) => 2-Ethylidene-1,5-dimethyl-3,3-diphenylpyrrolidine. Methadone <=> 2-Ethylidene-1,5-dimethyl-3,3-diphenylpyrrolidine (R08339, EC 1.14.14.-). Catalysed by cytochrome P450 family 3 subfamily A4: CYP3A4.
- 2-Ethylidene-1,5-dimethyl-3,3-diphenylpyrrolidine <=> 2-Ethyl-5-methyl-3,3-diphenyl-1-pyrroline (R08340, EC 1.14.14.-). Catalysed by cytochrome P450 family 3 subfamily A4: CYP3A4.
- Levomethadyl acetate (USAN) => L-alpha-Acetyl-N-normethadol. Levomethadyl acetate <=> L-alpha-Acetyl-N-normethadol (R08341, EC 1.14.14.-). Catalysed by cytochrome P450 family 3 subfamily A4: CYP3A4.
- L-alpha-Acetyl-N-normethadol <=> L-alpha-Acetyl-N,N-dinormethadol (R08342, EC 1.14.14.-). Catalysed by cytochrome P450 family 3 subfamily A4: CYP3A4.
- Citalopram (USP/INN) => Demethylcitalopram. Citalopram <=> Demethylcitalopram (R08343, EC 1.14.14.1, 1.14.14.-). Catalysed by cytochrome P450 family 3 subfamily A4: CYP3A4; cytochrome P450 family 2 subfamily D6: 107987478, CYP2D6, CYP2D7; cytochrome P450 family 2 subfamily C19: CYP2C19.
- Demethylcitalopram <=> Didemethylcitalopram (R08345, EC 1.14.14.1). Catalysed by cytochrome P450 family 2 subfamily D6: 107987478, CYP2D6, CYP2D7.
- Didemethylcitalopram => Citalopram aldehyde. Didemethylcitalopram + H2O + Oxygen <=> Citalopram aldehyde + Ammonia + Hydrogen peroxide (R08348, EC 1.4.3.4). Catalysed by monoamine oxidase: MAOA (4128), MAOB (4129).
- Citalopram aldehyde => Citalopram propionic acid. Citalopram aldehyde + H2O + Oxygen <=> Citalopram propionic acid + Hydrogen peroxide (R08349, EC 1.2.3.1). Catalysed by aldehyde oxidase: AOX1 (316).
- Demethylcitalopram => Citalopram aldehyde. Demethylcitalopram + Oxygen + H2O <=> Citalopram aldehyde + Methylamine + Hydrogen peroxide (R08347, EC 1.4.3.4). Catalysed by monoamine oxidase: MAOA, MAOB.
- Citalopram (USP/INN) => Citalopram N-oxide. Citalopram <=> Citalopram N-oxide (R08344, EC 1.14.14.1). Catalysed by cytochrome P450 family 2 subfamily D6: 107987478, CYP2D6, CYP2D7.
- Citalopram (USP/INN) => Citalopram aldehyde. Citalopram + Oxygen + H2O <=> Citalopram aldehyde + Dimethylamine + Hydrogen peroxide (R08346, EC 1.4.3.4). Catalysed by monoamine oxidase: MAOA, MAOB.

## Compounds on the reference map, across all species
Acrolein; Morphine; Hydroxytamoxifen; Codeine; Chloroacetaldehyde; Carbamazepine; Ifosfamide; Lidocaine; Tamoxifen; Methadone; Valproic acid; Oxcarbazepine; 10-Hydroxycarbazepine; Dihydroxycarbazepine; Carbamazepine-10,11-epoxide; Felbamate; Citalopram; 4-Hydroxycyclophosphamide; 4-Ketocyclophosphamide; Aldophosphamide; Carboxyphosphamide; Phosphoramide mustard; Cyclophosphamide; Levomethadyl acetate; 2,6-Dimethylaniline; 4-Glutathionyl cyclophosphamide; Normorphine; alpha-Hydroxytamoxifen; Tamoxifen N-oxide; N-Desmethyltamoxifen; Endoxifen; N,N-Didesmethyltamoxifen; alpha-Hydroxy-N-desmethyltamoxifen; Dechloroethylcyclophosphamide; Alcophosphamide; Nornitrogen mustard; 4-Hydroxyifosfamide; 4-Ketoifosfamide; 2-Dechloroethylifosfamide; Aldoifosfamide; Carboxyifosfamide; Alcoifosfamide; Isophosphoramide mustard; 3-Hydroxylidocaine; Monoethylglycinexylidide; Glycinexylidide; 4-Hydroxy-2,6-dimethylaniline; 2-Amino-3-methylbenzoate; 3-Hydroxymonoethylglycinexylidide; Norcodeine; Codeine-6-glucuronide; Morphine-6-glucuronide; 2-Hydroxyfelbamate; p-Hydroxyfelbamate; 2-Phenyl-1,3-propanediol monocarbamate; 3-Carbamoyl-2-phenylpropionaldehyde; 3-Carbamoyl-2-phenylpropionic acid; Atropaldehyde; 4-Hydroxy-5-phenyltetrahydro-1,3-oxazin-2-one; 5-Phenyl-1,3-oxazinane-2,4-dione; 2-Hydroxycarbamazepine; 3-Hydroxycarbamazepine; 2,3-Dihydroxycarbamazepine; 2-Hydroxyiminostilbene; 2H-Dibenz[b,f]azepin-2-one; Carbamazepine-o-quinone; Citalopram N-oxide; Demethylcitalopram; Didemethylcitalopram; Citalopram propionic acid; Citalopram aldehyde; Morphine-3-glucuronide; 2-n-Propyl-4-pentenoic acid; 4-Hydroxyvalproic acid; 5-Hydroxyvalproic acid; 3-Hydroxyvalproic acid; 3-Oxovalproic acid; 2-n-Propyl-2-pentenoic acid; 2-n-Propyl-3-pentenoic acid; 2-n-Propyl-4-oxopentanoic acid; 2-Propyl-2,4-pentadienoic acid; 2-Propylsuccinic acid; 2-Propylglutaric acid; 2-Ethylidene-1,5-dimethyl-3,3-diphenylpyrrolidine; 2-Ethyl-5-methyl-3,3-diphenyl-1-pyrroline; L-alpha-Acetyl-N-normethadol; L-alpha-Acetyl-N,N-dinormethadol

## Drugs
- Phenelzine sulfate (USP); Tranylcypromine sulfate (USP); Safrazine hydrochloride (JAN); Toloxatone (INN); Brofaromine (INN); Moclobemide (USAN/INN); Befloxatone (INN); Iproniazid (INN); Isocarboxazid (INN); Clorgiline (INN); Caroxazone (USAN/INN); Etryptamine acetate (USAN); Nialamide (INN); Iproclozide (INN); Iproniazid phosphate; Phenelzine (BAN); Pirlindole (INN); Pirlindole hydrochloride; Tranylcypromine (INN)

## References
- Kato R and Kamatari T (eds). [Drug Metabolism] (In Japanese) Tokyo Kagaku Dojin (2000)
- Gjerde J et al. Identification and quantification of tamoxifen and four metabolites in serum by liquid chromatography-tandem mass spectrometry. J Chromatogr A 1082:6-14 (2005) doi:10.1016/j.chroma.2005.01.004
- Buck MB et al. TGFbeta2 and TbetaRII are valid molecular biomarkers for the antiproliferative effects of tamoxifen and tamoxifen metabolites in breast cancer cells. Breast Cancer Res Treat 107:15-24 (2008) doi:10.1007/s10549-007-9526-7
- Rodriguez-Antona C and Ingelman-Sundberg M. Cytochrome P450 pharmacogenetics and cancer. Oncogene 25:1679-91 (2006) doi:10.1038/sj.onc.1209377
- Zhang J et al. Metabolism and transport of oxazaphosphorines and the clinical implications. Drug Metab Rev 37:611-703 (2005) doi:10.1080/03602530500364023
- Kosel M et al. In vitro metabolism of citalopram by monoamine oxidase B in human blood. Eur Neuropsychopharmacol 11:75-8 (2001) doi:10.1016/S0924-977X(00)00128-0
- Olesen OV and Linnet K. Studies on the stereoselective metabolism of citalopram by human liver microsomes and cDNA-expressed cytochrome P450 enzymes. Pharmacology 59:298-309 (1999) doi:10.1159/000028333
- Rochat B et al. Stereoselective biotransformation of the selective serotonin reuptake inhibitor citalopram and its demethylated metabolites by monoamine oxidases in human liver. Biochem Pharmacol 56:15-23 (1998) PMID:9698084
- David AW et al. Foye's Principles of Medicinal Chemistry (5th ed) Lippincott Williams & Wilkins (2002)
- Oda Y and Kharasch ED. Metabolism of methadone and levo-alpha-acetylmethadol (LAAM) by human intestinal cytochrome P450 3A4 (CYP3A4): potential contribution of intestinal metabolism to presystemic clearance and bioactivation. J Pharmacol Exp Ther 298:1021-32 (2001)
- Wang JS et al. Involvement of CYP1A2 and CYP3A4 in lidocaine N-deethylation and 3-hydroxylation in humans. Drug Metab Dispos 28:959-65 (2000)
- Dieckhaus CM et al. Mechanisms of idiosyncratic drug reactions: the case of felbamate. Chem Biol Interact 142:99-117 (2002) doi:10.1016/S0009-2797(02)00057-1
- Pearce RE et al. Pathways of carbamazepine bioactivation in vitro. III. The role of human cytochrome P450 enzymes in the formation of 2,3-dihydroxycarbamazepine. Drug Metab Dispos 36:1637-49 (2008) doi:10.1124/dmd.107.019562
- Pearce RE et al. Pathways of carbamazepine bioactivation in vitro I. Characterization of human cytochromes P450 responsible for the formation of 2- and 3-hydroxylated metabolites. Drug Metab Dispos 30:1170-9 (2002) doi:10.1124/dmd.30.11.1170
- Kumar S et al. Disposition of valproic acid in maternal, fetal, and newborn sheep. II: metabolism and renal elimination. Drug Metab Dispos 28:857-64 (2000)
- Bernad T and Joachim M. Hydrolysis in Drug and Prodrug Metabolism: Chemistry, Biochemistry, and Enzymology Wiley-VCH (2003)
